DVU2114 regulon
Desulfovibrio vulgaris Hildenborough, RegPrecise 3

Regulator family: Fis
Regulator locus tag: DVU2114
Regulog: DVU2114 - Desulfovibrionales
Regulator type: Transcription factor
Size: 33 genes in 3 operons
Method: comparative genomics reconstruction; positions are relative to the first gene's start codon

Regulated operons:
Operon null-DVU2116-DVU2117-DVU2118-cpaC-DVU2120-DVU2121-cpaF-DVU2123-DVU2124-DVU2125-DVU2126-DVU2127-DVU2128-cckA
  Sites: ACTCTACAAATCATAGATG at -287 (score 5.3); AATCTACAGAACGTAGACA at -211 (score 4.7)
  null: Flp pilus assembly protein, pilin Flp
  DVU2116: Flp pilus assembly protein, pilin Flp
  DVU2117: Type IV prepilin peptidase TadV/CpaA
  DVU2118: Flp pilus assembly protein RcpC/CpaB
  cpaC (DVU2119): Type II/IV secretion system secretin RcpA/CpaC, associated with Flp pilus assembly
  DVU2120: hypothetical protein
  DVU2121: Type II/IV secretion system ATPase TadZ/CpaE, associated with Flp pilus assembly
  cpaF (DVU2122): Type II/IV secretion system ATP hydrolase TadA/VirB11/CpaF, TadA subfamily
  DVU2123: Flp pilus assembly protein TadB
  DVU2124: Type II/IV secretion system protein TadC, associated with Flp pilus assembly
  DVU2125: Flp pilus assembly protein TadD, contains TPR repeat
  DVU2126: hypothetical protein
  DVU2127: Von Willebrand factor type A domain protein, associated with Flp pilus assembly
  DVU2128: Similar to TadZ/CpaE, associated with Flp pilus assembly
  cckA (DVU2129): sensory box histidine kinase/response regulator
Operon null-DVU2116-DVU2117-DVU2118-cpaC-DVU2120-DVU2121-cpaF-DVU2123-DVU2124-DVU2125-DVU2126-DVU2127-DVU2128-cckA
  Sites: ACTCTACAAATCATAGATG at -287 (score 5.3); AATCTACAGAACGTAGACA at -211 (score 4.7)
  null
  DVU2116: Flp pilus assembly protein, pilin Flp
  DVU2117: Type IV prepilin peptidase TadV/CpaA
  DVU2118: Flp pilus assembly protein RcpC/CpaB
  cpaC (DVU2119): Type II/IV secretion system secretin RcpA/CpaC, associated with Flp pilus assembly
  DVU2120: hypothetical protein
  DVU2121: Type II/IV secretion system ATPase TadZ/CpaE, associated with Flp pilus assembly
  cpaF (DVU2122): Type II/IV secretion system ATP hydrolase TadA/VirB11/CpaF, TadA subfamily
  DVU2123: Flp pilus assembly protein TadB
  DVU2124: Type II/IV secretion system protein TadC, associated with Flp pilus assembly
  DVU2125: Flp pilus assembly protein TadD, contains TPR repeat
  DVU2126: hypothetical protein
  DVU2127: Von Willebrand factor type A domain protein, associated with Flp pilus assembly
  DVU2128: Similar to TadZ/CpaE, associated with Flp pilus assembly
  cckA (DVU2129): sensory box histidine kinase/response regulator
Operon DVU3342-DVU3343-DVU3344
  Site: TTTCTAAAAATCGTAGAGT at -235 (score 4.9)
  DVU3342: hypothetical protein
  DVU3343: hypothetical protein
  DVU3344: hypothetical protein
